Type: synthetic organic

Targets:
- A1 receptor [Adora1] (agonist, selective; pKi 8.9; rat)
- A1 receptor [ADORA1] (agonist, full agonist, selective; pKi 7.7-8.1; human; PMID 16020631, 16518376)
- A2A receptor [Adora2a] (agonist, selective; pKi 6.0; rat)
- A2A receptor [ADORA2A] (agonist, full agonist; pKi 5.6; human; PMID 9459566, 16518376)
- A2B receptor [ADORA2B] (agonist, full agonist, selective; pKi 4.4-4.7; human; PMID 10496952, 16518376)
- A3 receptor [Adora3] (agonist, selective; pKi 6.6; rat)
- A3 receptor [ADORA3] (agonist, full agonist, selective; pKi 7.4; human; PMID 9459566, 16518376)

Ligand: CCPA